# RELA mutation
KEGG variant 5970v1, Homo sapiens
Type: Loss of function
Gene: RELA  transcription factor p65 isoform 1

[Variations]
  mutations; OmimVar: 164014

[Networks]
  TNF signaling (nt06516)

[Diseases]
  Chronic mucocutaneous ulceration (H02593)

[References]
  Nigrovic PA et al. Monogenic autoinflammatory disorders: Conceptual overview, phenotype, and clinical approach. J Allergy Clin Immunol 146:925-937 (2020) doi:10.1016/j.jaci.2020.08.017
  Rood JE and Behrens EM. Inherited Autoinflammatory Syndromes. Annu Rev Pathol 17:227-249 (2022) doi:10.1146/annurev-pathmechdis-030121-041528
